MNXR159964: O-antigen group O:44 polymerase yielding a long O antigen chain length (25 repeat units)

Reaction: Periplasmic O antigen group O:44 polysaccharide with a long chain length (25 repeat units) (MNXM1092346) + 24 undecaprenyl diphosphate (MNXM1364680) = 25 Periplasmic O antigen group O:44 repeat unit on undecaprenyl diphosphate carrier (MNXM1094371)
Not balanced or not checked.
Compounds:
- Periplasmic O antigen group O:44 polysaccharide with a long chain length (25 repeat units) (MNXM1092346; biggM:OA44__L)
- undecaprenyl diphosphate (MNXM1364680; chebi:53042), C55H92O7P2, charge 0, SMILES CC(C)=CCCC(C)=CCCC(C)=CCCC(C)=CCCC(C)=CCCC(C)=CCCC(C)=CCCC(C)=CCCC(C)=CCCC(C)=CCCC(C)=CCOP(=O)(O)OP(=O)(O)O
- Periplasmic O antigen group O:44 repeat unit on undecaprenyl diphosphate carrier (MNXM1094371; biggM:udcdpglcnac_a1_3_gal_b1_3_glcnac_a1_4_glc_a1_6_glc)

The same reaction in each source database:
- BiGG OA44PL (O-antigen group O:44 polymerase yielding a long O antigen chain length (25 repeat units)): 24 Undecaprenyl diphosphate + Periplasmic O antigen group O:44 polysaccharide with a long chain length (25 repeat units) = 25 Periplasmic O antigen group O:44 repeat unit on undecaprenyl diphosphate carrier
